GluR1-cadherin-catenin complex
Rattus norvegicus, CORUM

Functions: nervous system development; regulation of synaptic plasticity
Cell line: brain, low-density primary cultures of hippocampal neurons
Purification: coimmunoprecipitation
Reference: PMID 16515543

Subunits (3):
- Cdh2 (cadherin 2): Cadherin-2
- Gria1 (glutamate ionotropic receptor AMPA type subunit 1): Glutamate receptor 1
- Ctnnb1 (catenin beta 1): Catenin beta-1
